Pathway figure: Integration of c-Abl-p38-p53-Mdm2 signaling in Met-triggered cell survival and tumorigenesis
Paper: Abl interconnects oncogenic Met and p53 core pathways in cancer cells. A Furlan, et al. Cell Death Differ. 2011 Oct;18(10):1608-1616. PMC3172114, F8

Caption: Integration of c-Abl-p38-p53-Mdm2 signaling in Met-triggered cell survival and tumorigenesis. Activated Met, following its overexpression or HGF stimulation, acts on c-Abl to trigger cell survival and tumorigenesis. Mechanistically, c-Abl leads to p53 phosphorylation on Ser392 by p38-MAPK, leading to Mdm2 upregulation. The functional consequence of this mechanism is genetically and pharmacologically demonstrated. The arrow indicates a relationship between the identified components in the pathway. Additional signaling intermediates and partners remain to be identified
